SNR30 (SGD:S000007497)
GO-CAM causal activity model. Organism: Saccharomyces cerevisiae S288C.

Annotated activities:
- SNR30 acts in positive regulation of binding [PMID 24130456]
- SNR30 acts in rRNA processing [PMID 14749391]
- SNR30 has rRNA primary transcript binding [PMID 8455623]
Other statements:
- SNR30 (located in nucleolus) [PMID 8455623]
- SNR30 (part of box H/ACA snoRNP complex) [PMID 15923376]